MNXR131946: dihydropyrimidinase

Reaction: 3-Ureidobutanoic acid = 6-Methyldihydrouracil + H2O
Not balanced or not checked.
Compounds:
- 3-Ureidobutanoic acid (MNXM166260; sabiorkM:28694)
- 6-Methyldihydrouracil (MNXM166643; sabiorkM:28695)
- H2O (WATER; mnx:WATER), H2O, charge 0, SMILES [H]O[H]
EC numbers: 3.5.2.2 (dihydropyrimidinase)

The same reaction in each source database:
- SABIO-RK 13324: H2O + 6-Methyldihydrouracil = 3-Ureidobutanoic acid
